AKT1_phosphate-phosphate complex (RAC-alpha serine/threonine-protein kinase, AKT1, UniProt P31749)

Organism: Homo sapiens
Cofactors: Phosphate, Phosphate
EC: 2.7.11.1

Function:
AKT1 is one of 3 closely related serine/threonine-protein kinases (AKT1, AKT2 and AKT3) called the AKT kinase, and which regulate many processes including metabolism, proliferation, cell survival, growth and angiogenesis. This is mediated through serine and/or threonine phosphorylation of a range of downstream substrates. Over 100 substrate candidates have been reported so far, but for most of them, no isoform specificity has been reported. AKT is responsible of the regulation of glucose uptake by mediating insulin-induced translocation of the SLC2A4/GLUT4 glucose transporter to the cell surface. Phosphorylation of PTPN1 at 'Ser-50' negatively modulates its phosphatase activity preventing dephosphorylation of the insulin receptor and the attenuation of insulin signaling. Phosphorylation of TBC1D4 triggers the binding of this effector to inhibitory 14-3-3 proteins, which is required for insulin-stimulated glucose transport. AKT regulates also the storage of glucose in the form of glycogen by phosphorylating GSK3A at 'Ser-21' and GSK3B at 'Ser-9', resulting in inhibition of its kinase activity. Phosphorylation of GSK3 isoforms by AKT is also thought to be one mechanism by which cell proliferation is driven. AKT regulates also cell survival via the phosphorylation of MAP3K5 (apoptosis signal-related kinase). Phosphorylation of 'Ser-83' decreases MAP3K5 kinase activity stimulated by oxidative stress and thereby prevents apoptosis. AKT mediates insulin-stimulated protein synthesis by phosphorylating TSC2 at 'Ser-939' and 'Thr-1462', thereby activating mTORC1 signaling and leading to both phosphorylation of 4E-BP1 and in activation of RPS6KB1. AKT is involved in the phosphorylation of members of the FOXO factors (Forkhead family of transcription factors), leading to binding of 14-3-3 proteins and cytoplasmic localization. In particular, FOXO1 is phosphorylated at 'Thr-24', 'Ser-256' and 'Ser-319'. FOXO3 and FOXO4 are phosphorylated on equivalent sites. AKT has an important role in the regulation of NF-kappa-B-dependent gene transcription and positively regulates the activity of CREB1 (cyclic AMP (cAMP)-response element binding protein). The phosphorylation of CREB1 induces the binding of accessory proteins that are necessary for the transcription of pro-survival genes such as BCL2 and MCL1. AKT phosphorylates 'Ser-454' on ATP citrate lyase (ACLY), thereby potentially regulating ACLY activity and fatty acid synthesis. Activates the 3B isoform of cyclic nucleotide phosphodiesterase (PDE3B) via phosphorylation of 'Ser-273', resulting in reduced cyclic AMP levels and inhibition of lipolysis. Phosphorylates PIKFYVE on 'Ser-318', which results in increased PI(3)P-5 activity. The Rho GTPase-activating protein DLC1 is another substrate and its phosphorylation is implicated in the regulation cell proliferation and cell growth. AKT plays a role as key modulator of the AKT-mTOR signaling pathway controlling the tempo of the process of newborn neurons integration during adult neurogenesis, including correct neuron positioning, dendritic development and synapse formation. Signals downstream of phosphatidylinositol 3-kinase (PI(3)K) to mediate the effects of various growth factors such as platelet-derived growth factor (PDGF), epidermal growth factor (EGF), insulin and insulin-like growth factor I (IGF-I). AKT mediates the antiapoptotic effects of IGF-I. Essential for the SPATA13-mediated regulation of cell migration and adhesion assembly and disassembly. May be involved in the regulation of the placental development. Phosphorylates STK4/MST1 at 'Thr-120' and 'Thr-387' leading to inhibition of its: kinase activity, nuclear translocation, autophosphorylation and ability to phosphorylate FOXO3. Phosphorylates STK3/MST2 at 'Thr-117' and 'Thr-384' leading to inhibition of its: cleavage, kinase activity, autophosphorylation at Thr-180, binding to RASSF1 and nuclear translocation. Phosphorylates SRPK2 and enhances its kinase activity towards SRSF2 and ACIN1 and promotes its nuclear translocation. Phosphorylates RAF1 at 'Ser-259' and negatively regulates its activity. Phosphorylation of BAD stimulates its pro-apoptotic activity. Phosphorylates KAT6A at 'Thr-369' and this phosphorylation inhibits the interaction of KAT6A with PML and negatively regulates its acetylation activity towards p53/TP53.

Reactions it takes part in:
3-phosphoinositide-dependent protein kinase 1 + p + RAC-alpha serine/threonine-protein kinase with phosphorylation  <=> AKT1_phosphate-phosphate complex + PPP2CA
3-phosphoinositide-dependent protein kinase 1 + p + RAC-alpha serine/threonine-protein kinase <=> AKT1_phosphate-phosphate complex + PPP2CA
AKT1_phosphate-phosphate complex <=> AKT1-HSP90AA1 complex
AKT1_phosphate-phosphate complex <=> [AKT1_phosphate-phosphate complex:Heat shock protein HSP 90-alpha]
AKT1_phosphate-phosphate complex => CHUK-IKBKB-IKBKG-phosphate complex
AKT1_phosphate-phosphate complex + Forkhead box protein O3 (FOXO3) => [Forkhead box protein O3 (FOXO3)-phosphate:14-3-3 protein eta (YWHAH):Forkhead box protein O4 (FOXO4):Forkhead box protein O1]
AKT1_phosphate-phosphate complex + Forkhead box protein O3 (FOXO3) => [FOXO1-FOXO3-FOXO4-phosphate complex:14-3-3 protein eta (YWHAH)]
AKT1_phosphate-phosphate complex + Forkhead box protein O3 (FOXO3) => FOXO1-FOXO3-FOXO4-YWHAH with phosphate complex
AKT1_phosphate-phosphate complex + Caspase-9 => Caspase-9 (CASP9) with phosphate
AKT1_phosphate-phosphate complex + Bcl2-associated agonist of cell death => BAD with phosphate